Reaction: CO2 (MNXM13) + a 3-oxopimeloyl-[acp] methyl ester (MNXM725938) + a soluble [acyl-carrier protein] (MNXM740695) = H(+) (MNXM1) + a glutaryl-[acp] methyl ester (MNXM727159) + a malonyl-[acp] (MNXM731939)
Mass and charge balanced.
Compounds:
- CO2 (MNXM13; chebi:16526), CO2, charge 0, SMILES O=C=O
- a 3-oxopimeloyl-[acp] methyl ester (MNXM725938; metacycM:3-Ketopimeloyl-ACP-methyl-esters), C22H35N3O12PS*2, charge -1, SMILES [*]N[C@@H](COP(=O)([O-])OCC(C)(C)[C@@H](O)C(=O)NCCC(=O)NCCSC(=O)CC(=O)CCCC(=O)OC)C([*])=O
- a soluble [acyl-carrier protein] (MNXM740695; metacycM:ACP), C14H25N3O8PS*2, charge -1, SMILES [*]N[C@@H](COP(=O)([O-])OCC(C)(C)[C@@H](O)C(=O)NCCC(=O)NCCS)C([*])=O
- H(+) (MNXM1; mnx:PROTON), H, charge 1, SMILES [H+]
- a glutaryl-[acp] methyl ester (MNXM727159; metacycM:Glutaryl-ACP-methyl-esters), C20H33N3O11PS*2, charge -1, SMILES [*]N[C@@H](COP(=O)([O-])OCC(C)(C)[C@@H](O)C(=O)NCCC(=O)NCCSC(=O)CCCC(=O)OC)C([*])=O
- a malonyl-[acp] (MNXM731939; metacycM:MALONYL-ACP), C17H26N3O11PS*2, charge -2, SMILES [*]N[C@@H](COP(=O)([O-])OCC(C)(C)[C@@H](O)C(=O)NCCC(=O)NCCSC(=O)CC(=O)[O-])C([*])=O

The same reaction in each source database:
- MetaCyc: a glutaryl-[acp] methyl ester + a malonyl-[acp] + H+ => a 3-oxopimeloyl-[acp] methyl ester + CO2 + a soluble [acyl-carrier protein]

Names: beta-ketoacyl-[acyl-carrier-protein] synthase II; beta-ketoacyl-[acyl-carrier-protein] synthase I
EC numbers: 2.3.1.179 (beta-ketoacyl-[acyl-carrier-protein] synthase II); 2.3.1.41 (beta-ketoacyl-[acyl-carrier-protein] synthase I)
Source identifiers: MetaCyc RXN-11479
MetaNetX MNXR150754
